A KEGG ortholog group

Name of this ortholog: SREBP regulating gene protein
KEGG ortholog K28167
Symbol: SPRING1

Genes in model organisms:
- Homo sapiens (human): SPRING1
- Mus musculus (house mouse): Spring1
- Drosophila melanogaster (fruit fly): CG15643
- Rattus norvegicus (rat): Spring1
